Ube2b (MGI:MGI:102944)
Organism: Mus musculus
Type: Gene Ontology causal activity model

Annotated activities:
- Ube2b acts causally upstream of or within meiotic telomere clustering [mutant phenotype: PMID 17010969]
- Ube2b acts causally upstream of or within leptotene [mutant phenotype: PMID 17010969]
- Ube2b acts causally upstream of or within sperm axoneme assembly [mutant phenotype: PMID 12672659]
- Ube2b acts causally upstream of or within synaptonemal complex organization [mutant phenotype: PMID 12556476]
- Ube2b acts causally upstream of or within chromatin organization [mutant phenotype: PMID 17488778]
- Ube2b acts causally upstream of or within negative regulation of post-translational protein modification (input histone) [mutant phenotype: PMID 17488778]
- Ube2b acts causally upstream of or within spermatogenesis [author statement supported by traceable reference: PMID 9922113]
- Ube2b acts causally upstream of or within negative regulation of apoptotic process [mutant phenotype: PMID 12556476]
- Ube2b acts causally upstream of or within in utero embryonic development [genetic interaction: PMID 15169909]
- Ube2b acts causally upstream of or within positive regulation of reciprocal meiotic recombination [mutant phenotype: PMID 12556476]
- Ube2b acts causally upstream of or within chiasma assembly [mutant phenotype: PMID 12556476]
- Ube2b has protein binding; input Ubr1 [physical interaction: PMID 17462990]
- Ube2b has protein binding [physical interaction: PMID 17720710]
- Ube2b has protein binding; input Ubr3 [physical interaction: PMID 17462990]
- Ube2b has protein binding; input Rad18 [physical interaction: PMID 12509447]
- Ube2b has protein binding; input Ubr2 [physical interaction: PMID 14585983]
- Ube2b has ubiquitin conjugating enzyme activity [direct assay, genetic interaction: PMID 17462990, PMID 17720710]
- Ube2b has ubiquitin protein ligase binding; input Ubr3 [direct assay: PMID 17462990]
- Ube2b has ubiquitin protein ligase binding; input Ubr2 [direct assay: PMID 14585983]
Other statements:
- Ube2b (located in XY body (part of spermatocyte; part of germ cell of testis)) [direct assay: PMID 15383616]
- Ube2b (located in chromatin (part of primary spermatocyte)) [direct assay: PMID 15383616]
- Ube2b (located in chromatin) [direct assay: PMID 15657431]